lgals1l1 (ZFIN:ZDB-GENE-030131-4905)
GO-CAM causal activity model. Organism: Danio rerio.

Annotated activities:
- lgals1l1 has galactoside binding [sequence similarity: PMID 14693912]
- lgals1l1 has no recorded biological process [no data found: GO_REF:0000015]